# rahU (rahU, PA0122)

Organism: Pseudomonas aeruginosa PAO1
Location: Extracellular
General function: hemolysis by symbiont of host erythrocytes
Specific function: glycolipid binding

## Gene Ontology
Function: glycolipid binding
Process: hemolysis by symbiont of host erythrocytes